Pathway figure: Proposed cinnamaldehyde biosynthetic pathway in microalgae
Paper: Cinnamaldehyde in Focus: Antimicrobial Properties, Biosynthetic Pathway, and Industrial Applications. Brandon Armando Jaramillo Jimenez, et al. Antibiotics (Basel). 2024 Nov;13(11). PMC11590939, F5
Text mining of the figure suggests these Homo sapiens genes: DECR1, PAM, LRIT1, SHCBP1, ATP8A2

Caption: Proposed cinnamaldehyde biosynthetic pathway in microalgae. Black dotted lines show multiple enzymatic steps involved. Black arrows represent enzymatic, or transport steps supported by direct experimental evidence. Gray dashed arrows represent hypothesized steps. Enzyme abbreviations: CM, chorismate mutase; PPA-AT, prephenate aminotransferase; ADT, arogenate dehydratase; pCAT, plastidial cationic amino acid transporter; PDT, prephenate dehydratase; PPY-AT, phenylpyruvate aminotransferase; PAL, phenylalanine ammonia-lyase 4CL, 4-coumarate-CoA ligase; CCR, cinnamoyl CoA reductase. Adapted from [48,49,50,51,52]). Created in ChemDraw
